Reaction: diphosphate (MNXM11) + 3-substituted propionyl-CoA (MNXM726998) + AMP (MNXM728294) = ATP (MNXM3) + a 2,3-saturated fatty acid (MNXM726853) + CoA (MNXM727276)
Not balanced or not checked.

The same reaction in each source database:
- MetaCyc: an odd numbered straight chain 2,3,4-saturated fatty acid + ATP + coenzyme A => an odd numbered straight chain 2,3,4-saturated fatty acyl CoA + AMP + diphosphate

Names: straight chain fatty acyl-CoA ligase; long-chain-fatty-acid--CoA ligase
EC numbers: 6.2.1.3 (long-chain-fatty-acid--CoA ligase)
Source identifiers: MetaCyc RXN66-477
MetaNetX MNXR123747
